Equation: an N-(1-deoxy-beta-D-fructopyranos-1-yl)amine + O2 + H2O = an aliphatic amine + 2-dehydro-D-glucose + H2O2
Left side:
- an N-(1-deoxy-beta-D-fructopyranos-1-yl)amine [N-(1-deoxy-β-D-fructopyranos-1-yl)amine(1+)]: CHEBI:228143; formula C7H15NO5R, charge 1; SMILES *C[NH2+]C[C@@]1(O)OC[C@@H](O)[C@@H](O)[C@@H]1O
- O2 [dioxygen]: CHEBI:15379; formula O2, charge 0; SMILES O=O
- H2O [water]: CHEBI:15377; formula H2O, charge 0; SMILES O
Right side:
- an aliphatic amine [primary aliphatic ammonium ion]: CHEBI:58001; formula CH5NR, charge 1; SMILES [1*]C[NH3+]
- 2-dehydro-D-glucose [2-dehydro-D-glucopyranose]: CHEBI:16609; formula C6H10O6, charge 0; SMILES O=C1C(O)O[C@H](CO)[C@@H](O)[C@@H]1O
- H2O2 [hydrogen peroxide]: CHEBI:16240; formula H2O2, charge 0; SMILES OO
Reaction SMILES (left to right): *C[NH2+]C[C@@]1(O)OC[C@@H](O)[C@@H](O)[C@@H]1O.O=O.[H]O[H]>>[1*]C[NH3+].O=C1C(O)O[C@H](CO)[C@@H](O)[C@@H]1O.[H]OO[H]
Status: approved, chemically balanced.
General form of 7 reaction(s):
- N-(1-deoxy-beta-D-fructopyranos-1-yl)glycine + O2 + H2O = 2-dehydro-D-glucose + glycine + H2O2 (RHEA:77783)
- N-(1-deoxy-beta-D-fructopyranos-1-yl)-L-valine + O2 + H2O = 2-dehydro-D-glucose + L-valine + H2O2 (RHEA:77807)
- N-(1-deoxy-beta-D-fructopyranos-1-yl)-L-alanine + O2 + H2O = 2-dehydro-D-glucose + L-alanine + H2O2 (RHEA:77819)
- N-(1-deoxy-beta-D-fructopyranos-1-yl)-L-glutamate + O2 + H2O = 2-dehydro-D-glucose + L-glutamate + H2O2 (RHEA:77831)
- N-(1-deoxy-beta-D-fructopyranos-1-yl)-L-tyrosine + O2 + H2O = 2-dehydro-D-glucose + L-tyrosine + H2O2 (RHEA:77843)
- N-(1-deoxy-beta-D-fructopyranos-1-yl)-L-phenylalanine + O2 + H2O = 2-dehydro-D-glucose + L-phenylalanine + H2O2 (RHEA:77855)
- N-(1-deoxy-beta-D-fructopyranos-1-yl)-L-leucine + O2 + H2O = 2-dehydro-D-glucose + L-leucine + H2O2 (RHEA:77867)

Enzymes curated in Swiss-Prot (4 proteins, 2 organisms):
- Aspergillus fumigatus (Neosartorya fumigata): (O42629; physiological direction left-to-right; experimental; PMID:10684633, PMID:15629109, PMID:16037311, PMID:17439148, PMID:18667417, PMID:26873906); (P78573; physiological direction left-to-right; experimental; PMID:18667417, PMID:19888573, PMID:20383736, PMID:21755947, PMID:9139700)
- Aspergillus fumigatus (strain ATCC MYA-4609 / CBS 101355 / FGSC A1100 / Af293) (Neosartorya fumigata): AFUA_2G02030 (Q4WIF5; physiological direction left-to-right; experimental; PMID:10684633, PMID:15629109, PMID:16037311, PMID:17439148, PMID:18667417, PMID:29445091); AFUA_6G10040 (Q4WMF9; physiological direction left-to-right; experimental; PMID:18667417, PMID:19888573, PMID:20383736, PMID:21755947, PMID:9139700)

Literature: PMID:14568004, PMID:12506967

Enzyme classification: EC 1.5.3.25, fructosyl amine oxidase (glucosone-forming)
Cross-references: MetaCyc RXN-22783; KEGG R13026
Comment: Multi-step reaction: RHEA:77791 + RHEA:77795 Published in: Horiuchi, T., Kurokawa, T. and Saito, N. Purification and properties of fructosyl-amino acid oxidase from Corynebacterium sp. 2-4-1. Agr Biol Chem Tokyo 53 (1989) 103–110. DOI: 10.1080/00021369.1989.10869245
Rhea entry RHEA:77787.
